Caption: Production of clavam metabolites. (A) The biosynthetic pathway to clavaminic acid, the branch point intermediate leading to production of clavulanic acid and 5S clavams. Gene designations are shown in italics. (B) Part of the cephamycin-clavulanic acid gene cluster. Cephamycin-specific genes are shown in white, and clavulanic acid-specific genes are shown in gray. Locations of restriction endonuclease cleavage sites relevant to descriptions in the text are shown.
Paper: Carboxyethylarginine Synthase Genes Show Complex Cross-Regulation in Streptomyces clavuligerus. Thomas Kwong, et al. Appl Environ Microbiol. 2013 Jan;79(1):240-249. PMC3536095, F1
Pathway figure: Production of clavam metabolites
